TAOK
Type: protein family
Organism: Homo sapiens
Identifier: SIGNOR-PF21
Members: TAOK1, TAOK3, TAOK2

Targets:
1. TAOK (protein family) up-regulates STK3 by phosphorylation. PMID 23431053
2. TAOK (protein family) up-regulates the activity of STK3/4 (protein family) by phosphorylation. PMID 23431053
3. TAOK (protein family) up-regulates STK4 by phosphorylation. PMID 23431053